Members of one enzyme class:

- short-chain acyl-CoA dehydrogenase. a short-chain 2,3-saturated fatty acyl-CoA + oxidized [electron-transfer flavoprotein] + H(+) = a short-chain (2E)-enoyl-CoA + reduced [electron-transfer flavoprotein]
- 4,4'-diapophytoene desaturase (4,4'-diapolycopene-forming). 15-cis-4,4'-diapophytoene + 4 FAD + 4 H(+) = all-trans-4,4'-diapolycopene + 4 FADH2
- (R)-benzylsuccinyl-CoA dehydrogenase. (R)-2-benzylsuccinyl-CoA + oxidized [electron-transfer flavoprotein] + H(+) = (E)-2-benzylidenesuccinyl-CoA + reduced [electron-transfer flavoprotein]
- isovaleryl-CoA dehydrogenase. 3-methylbutanoyl-CoA + oxidized [electron-transfer flavoprotein] + H(+) = 3-methylbut-2-enoyl-CoA + reduced [electron-transfer flavoprotein]
- short-chain 2-methylacyl-CoA dehydrogenase. 2-methylbutanoyl-CoA + oxidized [electron-transfer flavoprotein] + H(+) = (2E)-2-methylbut-2-enoyl-CoA + reduced [electron-transfer flavoprotein]
- glutaryl-CoA dehydrogenase (ETF). glutaryl-CoA + oxidized [electron-transfer flavoprotein] + 2 H(+) = (2E)-butenoyl-CoA + reduced [electron-transfer flavoprotein] + CO2
- medium-chain acyl-CoA dehydrogenase. a medium-chain 2,3-saturated fatty acyl-CoA + oxidized [electron-transfer flavoprotein] + H(+) = a medium-chain (2E)-enoyl-CoA + reduced [electron-transfer flavoprotein]
- long-chain-acyl-CoA dehydrogenase. a long-chain 2,3-saturated fatty acyl-CoA + oxidized [electron-transfer flavoprotein] + H(+) = a long-chain (2E)-enoyl-CoA + reduced [electron-transfer flavoprotein]
- very-long-chain acyl-CoA dehydrogenase. a very-long-chain 2,3-saturated fatty acyl-CoA + oxidized [electron-transfer flavoprotein] + H(+) = a very-long-chain (2E)-enoyl-CoA + reduced [electron-transfer flavoprotein]
- cyclohex-1-ene-1-carbonyl-CoA dehydrogenase. cyclohex-1-ene-1-carbonyl-CoA + oxidized [electron-transfer flavoprotein] + H(+) = cyclohexa-1,5-diene-1-carbonyl-CoA + reduced [electron-transfer flavoprotein]
- cyclohexane-1-carbonyl-CoA dehydrogenase (electron-transfer flavoprotein). cyclohexane-1-carbonyl-CoA + oxidized [electron-transfer flavoprotein] + H(+) = cyclohex-1-ene-1-carbonyl-CoA + reduced [electron-transfer flavoprotein]
- (2S)-methylsuccinyl-CoA dehydrogenase. (2S)-methylsuccinyl-CoA + oxidized [electron-transfer flavoprotein] + H(+) = 2-methylfumaryl-CoA + reduced [electron-transfer flavoprotein]
- crotonobetainyl-CoA reductase. 4-(trimethylamino)butanoyl-CoA + oxidized [electron-transfer flavoprotein] + H(+) = crotonobetainyl-CoA + reduced [electron-transfer flavoprotein]
- L-prolyl-[peptidyl-carrier protein] dehydrogenase. L-prolyl-[peptidyl-carrier protein] + 2 oxidized [electron-transfer flavoprotein] + H(+) = (1H-pyrrole-2-carbonyl)-[peptidyl-carrier protein] + 2 reduced [electron-transfer flavoprotein]
- 3-(aryl)acrylate reductase. (1) phloretate + oxidized [electron-transfer flavoprotein] + H(+) = (E)-4-coumarate + reduced [electron-transfer flavoprotein]. (2) 3-phenylpropanoate + oxidized [electron-transfer flavoprotein] + H(+) = (E)-cinnamate + reduced [electron-transfer flavoprotein]. (3) indole-3-propanoate + oxidized [electron-transfer flavoprotein] + H(+) = (E)-3-(indol-3-yl)acrylate + reduced [electron-transfer flavoprotein]
- 2-amino-4-deoxychorismate dehydrogenase. (2S)-2-amino-4-deoxychorismate + FMN = 3-(1-carboxyvinyloxy)anthranilate + FMNH2
- dehydro coenzyme F420 reductase. oxidized coenzyme F420-0 + FMN + H(+) = dehydro coenzyme F420-0 + FMNH2

These make up enzyme class EC 1.3.8.-: Oxidoreductases > Acting on the CH-CH group of donors > With a flavin as acceptor.
